Folate biosynthesis in Gloeocapsopsis dulcis
Subsystem of Moore2023 - Gloeocapsopsis dulcis model  (BioModels MODEL2303050001), a genome-scale metabolic model of Gloeocapsopsis dulcis. It holds 19 reactions.
The model assigns no subsystems; reactions are grouped by the KEGG pathway of their KEGG reaction, so a group may be only a fragment of its pathway.

1. GTP 8,9-hydrolase, EC 3.5.4.16
   H2O + GTP → Formamidopyrimidine nucleoside triphosphate  (cytosol)

2. formamidopyrimidine nucleoside triphosphate amidohydrolase, EC 3.5.4.16
   H2O + Formamidopyrimidine nucleoside triphosphate ⇌ Formate + H+ + 2,5-Diaminopyrimidine nucleoside triphosphate  (cytosol)

3. 2,5-Diaminopyrimidine nucleoside triphosphate mutase, EC 3.5.4.16
   2,5-Diaminopyrimidine nucleoside triphosphate ⇌ 2,5-Diamino-6-(5'-triphosphoryl-3',4'-trihydroxy-2'-oxopentyl)- amino-4-oxopyrimidine  (cytosol)

4. 2-Amino-4-hydroxy-6-(erythro-1,2,3-trihydroxypropyl) dihydropteridine triphosphate hydrolase, EC 3.5.4.16
   2,5-Diamino-6-(5'-triphosphoryl-3',4'-trihydroxy-2'-oxopentyl)- amino-4-oxopyrimidine → H2O + 7,8-Dihydroneopterin 3'-triphosphate  (cytosol)

5. 2-amino-4-hydroxy-6-(erythro-1,2,3-trihydroxypropyl) dihydropteridine triphosphate lyase, EC 4.2.3.12
   7,8-Dihydroneopterin 3'-triphosphate ⇌ Triphosphate + 6-Pyruvoyltetrahydropterin  (cytosol)

6. 6-Lactoyl-5,6,7,8-tetrahydropterin:NADP+ 2'-oxidoreductase, EC 1.1.1.153, 1.1.1.220
   NADP + 6-Lactoyl-5,6,7,8-tetrahydropterin ⇌ NADPH + H+ + 6-Pyruvoyltetrahydropterin  (cytosol)

7. 2-Amino-4-hydroxy-6-(erythro-1,2,3-trihydroxypropyl) dihydropteridine triphosphate phosphohydrolase (alkaline optimum), EC 3.1.3.1
   3 H2O + 7,8-Dihydroneopterin 3'-triphosphate → 3 Phosphate + 3 H+ + Dihydroneopterin  (cytosol)

8. 2-amino-4-hydroxy-6-(D-erythro-1,2,3-trihydroxypropyl)-7,8-dihydropteridine glycolaldehyde-lyase, EC 4.1.2.25
   Dihydroneopterin ⇌ Glycolaldehyde + 6-hydroxymethyl dihydropterin  (cytosol)

9. ATP:2-amino-4-hydroxy-6-hydroxymethyl-7,8-dihydropteridine 6'-pyrophosphotransferase, EC 2.7.6.3
   ATP + 6-hydroxymethyl dihydropterin → AMP + H+ + 2-Amino-4-hydroxy-6-hydroxymethyl-7-8-dihydropteridinediphosphate  (cytosol)

10. 2-amino-4-hydroxy-6-hydroxymethyl-7,8-dihydropteridine-diphosphate:4-aminobenzoate 2-amino-4-hydroxydihydropteridine-6-methenyltransferase, EC 2.5.1.15
   ABEE + 2-Amino-4-hydroxy-6-hydroxymethyl-7-8-dihydropteridinediphosphate → PPi + H+ + Dihydropteroate  (cytosol)

11. 7,8-dihydropteroate:L-glutamate ligase (ADP-forming), EC 6.3.2.12, 6.3.2.17
   ATP + L-Glutamate + Dihydropteroate → ADP + Phosphate + H+ + Dihydrofolate  (cytosol)

12. 5,6,7,8-Tetrahydrofolate:NADP+ oxidoreductase, EC 1.5.1.3
   NADP + Tetrahydrofolate ⇌ NADPH + H+ + Dihydrofolate  (cytosol)

13. Dihydrofolate:NADP+ oxidoreductase, EC 1.5.1.3
   NADP + Dihydrofolate ⇌ NADPH + H+ + Folate  (cytosol)

14. 2-amino-4-hydroxy-6-hydroxymethyl-7,8-dihydropteridine:4-aminobenzoate 2-amino-4-hydroxydihydropteridine-6-methenyltransferase, EC 2.5.1.15
   ABEE + 6-hydroxymethyl dihydropterin ⇌ H2O + Dihydropteroate  (cytosol)

15. chorismate:L-glutamine aminotransferase, EC 2.6.1.85
   L-Glutamine + Chorismate ⇌ L-Glutamate + ADC  (cytosol)

16. Tetrahydrofolate:L-glutamate gamma-ligase (ADP-forming), EC 6.3.2.17
   ATP + L-Glutamate + Tetrahydrofolate → ADP + Phosphate + H+ + THF-L-glutamate  (cytosol)

17. 4-amino-4-deoxychorismate pyruvate-lyase, EC 4.1.3.38
   ADC → Pyruvate + H+ + ABEE  (cytosol)

18. 7-aminomethyl-7-carbaguanine:NADP+ oxidoreductase, EC 1.7.1.13
   2 NADP + Base Q ⇌ 2 NADPH + 3 H+ + 7-Cyano-7-deazaguanine  (cytosol)

19. Tetrahydrobiopterin:NADP+ oxidoreductase, EC 1.1.1.153
   NADP + Tetrahydrobiopterin ⇌ NADPH + H+ + 6-Lactoyl-5,6,7,8-tetrahydropterin  (cytosol)